Pitpnb (MGI:MGI:1927542)
Organism: Mus musculus
Type: Gene Ontology causal activity model

Annotated activities:
- Pitpnb acts causally upstream of or within in utero embryonic development [mutant phenotype: PMID 11907258]
- Pitpnb has phospholipid binding [sequence alignment: PMID 11104777]